One subsystem of Larocque2014 - Metabolic reconstruction of Clostridium difficile pathogenic strain 630 (iMLTC806cdf) (BioModels MODEL1409240004), a genome-scale metabolic model of Clostridioides difficile 630: 10 reactions.

1. isocitrate:NADP+ oxidoreductase, EC 1.1.1.42
   NADP+ + isocitrate => CO2 + H+ + NADPH + 2-oxoglutarate  (cytosol)

2. 2-oxoglutarate dehydrogenase complex, EC 1.8.1.4
   CoA + NAD+ + 2-oxoglutarate => CO2 + NADH + H+ + succinyl-CoA  (cytosol)

3. succinyl-CoA synthase, EC 6.2.1.5
   CoA + ATP + succinate <=> phosphate + ADP + succinyl-CoA  (cytosol)

4. pyruvate carboxylase, EC 6.4.1.1
   pyruvate + ATP + H+ + bicarbonate => phosphate + ADP + oxaloacetate  (cytosol)

5. acetyl-CoA:oxaloacetate C-acetyltransferase, EC 2.3.3.1
   acetyl-CoA + H2O + oxaloacetate => CoA + citrate  (cytosol)

6. citrate hydro-lyase, EC 4.2.1.3
   citrate <=> H2O + cis-aconitate  (cytosol)

7. isocitrate hydro-lyase, EC 4.2.1.3
   isocitrate <=> H2O + cis-aconitate  (cytosol)

8. malate:NAD+ oxidoreductase, EC 1.1.1.37
   NAD+ + (S)-malate <=> NADH + H+ + oxaloacetate  (cytosol)

9. isocitrate dehydrogenase (NAD+), EC 1.1.1.41
   NAD+ + isocitrate => CO2 + NADH + H+ + 2-oxoglutarate  (cytosol)

10. fumarate hydratase, EC 4.2.1.2
   (S)-malate => H2O + fumarate  (cytosol)

Subsystem: Citrate cycle (TCA cycle)